Automatic matches of the figure's words to Homo sapiens gene names (unchecked): CA1, MOS, MVP, SEA, MVD, KLHL27

Caption: Plant abiotic stress perception and response, concerning different cell compartments/organelles, and the terpenoid biosynthesis pathway. Stress perception is sensed anywhere in the cell where there is a perturbation of biomolecules and metabolic reactions in various cellular compartments/organelles. Ca2+signaling is initiated through [Ca2+]cyt changes due to the influx of Ca2+ or its release from intracellular calcium stores. Changes in [Ca2+]cyt are sensed by various calcium-binding proteins (e.g., calmodulin, CBL), and signals are relayed to the nucleus through the SOS pathway. Ca2+ also activates other pathways such as ABA signaling. Reactive oxygen species (ROS) production in the apoplast is initiated in response to Ca2+ and ABA signaling, and, together, Ca2+/ROS signals are automatically propagated to initiate an SAA or distal response. Mechano-sensitive channels through the CWI pathway may also play a role in sensing cellular stress and initiating a signal transduction cascade. ROS during stress is generated at various hotspots, particularly in metabolically active organelles, i.e., chloroplast, mitochondria, peroxisomes, and the endoplasmic reticulum. When ROS production exceeds the quenching capacity of the cell or cellular organelles, retrograde signaling is initiated either through ROS or through ROS-activated/dependent signaling pathways. ROS signals from different organelles may be integrated and fine-tuned through the ER–MCS. To prevent photoinhibition in the chloroplast, particularly that of PSII, CEF, Mehler peroxidase reaction, and photorespiration may relieve the system of the excess of reducing equivalents, while antioxidant defense systems such as the ascorbate–glutathione cycle may alleviate oxidative stress by quenching ROS. PSI/II, photosystem I/II; Ph, pheophytin; PQ, plastoquinone; Cytb6f, cytochrome b6/f complex; FD, ferredoxin; FNR; ferredoxin NADP+ reductase; CEF, cyclic electron flow; RuBP, ribulose-1,5-biphosphate; RuBisCO, ribulose-1,5-biphosphate carboxylase/oxygenase; SOD, superoxide dismutase; Asc, ascorbate; MDA, monodehydroascorbate; APx, ascorbate peroxidase; MDAR, monodehydroascorbate reductase; DHA, dehydroascorbate; GSSG, oxidized glutathione; GSH, reduced glutathione; GR, glutathione reductase; DHAR, dehydroascorbate reductase; SAA, systemic acquired acclimation; CWI, cell-wall integrity; GPCR, G-protein-coupled receptors; PLC, phospholipase C; PIP2, phosphatidylinositol-4,5-biphosphate; DAG, diacylglycerol; PKC, protein kinase C; InsP3, inositol-1,4,5-triphosphate; CPK, calcium-dependent protein kinase; CBL, calcineurin B-like; CIPK, CBL-interacting protein kinase; SOS, salt overly sensitive; SnRK, SNF1/AMPK-related kinase; ABA, abscisic acid; RbohD/F, respiratory burst oxidase homolog D/F; TFs, transcription factors; ER, endoplasmic reticulum; ER–MCS, ER–membrane contact sites; UPR, unfolded protein response; OPF, oxidative protein folding; MEP, 2-C-methyl-D-erythritol-4-phosphate; MVA, mevalonic acid; G3P, glyceraldehyde-3-phosphate; DXS, 1-deoxy-D-xylulose-5-phosphate synthase; DXP, 1-deoxy-D-xylulose-5-phosphate; DXR, 1-deoxy-D-xylulose-5-phosphate reductoisomerase; MCT; 2-C-methyl-d-erythritol-4-phosphate cytidylyltransferase; CD-ME, 4-(cytidine-5′-diphospho)-2-C-methyl-D-erythritol; CMK, 4-diphosphocytidyl-2-C-methyl-D-erythritol kinase, CD-ME2P, 4-(cytidine-5′-diphospho)-2-C-methyl-D-erythritol-2-phosphate; MDS, 2-C-methyl-d-erythritol-2,4-cyclodiphosphate synthase; ME-cPP, methylerythritol cyclodiphosphate; HDS, 4-hydroxy-3-methylbut-2-enyl- diphosphate synthase; PEP, phosphoenolpyruvate; AACT, acetyl-CoA acetyltransferase; HMGS, HMG-CoA synthase; HMGR, HMG-CoA reductase; MVA, mevalonate/mevalonic acid; MK, mevalonate kinase; MVP, mevalonate-5-phosphate; PMK, phosphomevalonate kinase; MVPP, mevalonate pyrpophosphate; MVD, diphosphomevalonate decarboxylase; IPP, isopentenyl pyrophosphate; DMAPP, dimethylallyl pyrophosphate; IDI, IPP-DMAPP isomerase; PT, prenyl transferase; GPP, geranyl pyrophosphate; FPP, farnesyl pyrophosphate; GGPP, geranylgeranyl pyrophosphate. Photosynthetic REDOX signals and quenching are an adaptation of [], while the terpenoid biosynthesis pathway is directly adopted from [,].
Paper: Terpenes and Terpenoids in Plants: Interactions with Environment and Insects. Delbert Almerick T. Boncan, et al. Int J Mol Sci. 2020 Oct;21(19):7382. PMC7583029, F1
Pathway figure: Plant abiotic stress perception and response, concerning different cell compartments/organelles, and the terpenoid biosynthesis pathway
